# ABHD5 (1-acylglycerol-3-phosphate O-acyltransferase ABHD5, Q8WTS1), Homo sapiens

Lipid metabolism enzyme curated in SwissLipids (SLP:000000098). Curated reactions: 3.

- hexadecanoyl-CoA + 1-(9Z-octadecenoyl)-sn-glycero-3-phosphate => 1-(9Z-octadecenoyl)-2-hexadecanoyl-sn-glycero-3-phosphate + CoA [RHEA:37144]
- octadecanoyl-CoA + 1-(9Z-octadecenoyl)-sn-glycero-3-phosphate => 1-(9Z-octadecenoyl)-2-octadecanoyl-sn-glycero-3-phosphate + CoA [RHEA:37148]
- 1-(9Z-octadecenoyl)-sn-glycero-3-phosphate + (9Z)-octadecenoyl-CoA => CoA + 1,2-di-(9Z-octadecenoyl)-sn-glycero-3-phosphate [RHEA:37132]